L-methionine biosynthesis via de novo pathway in Pectobacterium atrosepticum (strain SCRI 1043 / ATCC BAA-672) (Erwinia carotovora subsp. atroseptica)

Class: Amino-acid biosynthesis

Sub-pathway: L-methionine from L-homocysteine (MetE route)
Step 1 of 1: 5-methyltetrahydropteroyltriglutamate--homocysteine methyltransferase, gene metE (ECA0181), UniProt Q6DAS2, EC 2.1.1.14
  5-methyltetrahydropteroyltri-L-glutamate + L-homocysteine = tetrahydropteroyltri-L-glutamate + L-methionine [RHEA:21196]
  Cofactors: Zn(2+)
  Evidence for the pathway: by sequence model

Sub-pathway: O-succinyl-L-homoserine from L-homoserine
Step 1 of 1: Homoserine O-succinyltransferase, gene metAS (ECA3992), UniProt Q6D009, EC 2.3.1.46
  L-homoserine + succinyl-CoA = O-succinyl-L-homoserine + CoA [RHEA:22008]
  Location: Cytoplasm
  Evidence for the pathway: by sequence model
